# BirA regulon

Organism: Enterobacter sp. 638
Source: RegPrecise 3
Regulator type: Transcription factor
Regulation mode: repressor
Size: 5 genes in 2 operons
Method: comparative genomics reconstruction; positions are relative to the first gene's start codon

Regulated operons:
- bioA. Site: TgGTAAACC-(16)-GGTTTACAA at -22 (score 8.7). Genes: bioA (Ent638_1265): Adenosylmethionine-8-amino-7-oxononanoate aminotransferase (EC 2.6.1.62).
- bioB-bioF-bioC-bioD. Site: TTGTAAACC-(16)-GGTTTACCA at -79 (score 8.7). Genes: bioB (Ent638_1266): Biotin synthase (EC 2.8.1.6); bioF (Ent638_1267): 8-amino-7-oxononanoate synthase (EC 2.3.1.47); bioC (Ent638_1268): Biotin synthesis protein bioC; bioD (Ent638_1269): Dethiobiotin synthetase (EC 6.3.3.3).

Biological process: Biotin biosynthesis
Effector: Biotin
Regulator family: BirA
Regulator locus tag: Ent638_3943
Regulog: BirA - Enterobacteriales
